Candidate Homo sapiens genes, from OCR of the figure and alias matching: EGF, PI3, CA1, FOXO1, MTOR

Caption: A schematic drawing outlining the main signaling pathways activated in response to ligand engagement with the GLP-1R and their major downstream effects on acute insulin secretion, insulin synthesis, preservation of β cell function and mass and regulation of proliferation. Pathways are glucose dependent hence the inclusion of glucose metabolism. GLP-1/Ex-4 bind to GLP-1R causing an increase in cAMP (); this leads to activation of both PKA () and EPAC (). Localized low concentrations of cAMP lead to preferential activation of PKA. Higher cell-wide increases of cAMP by the AC stimulator forskolin (FSK) or the phosphodiesterase (PDE) inhibitor IBMX favor the EPAC pathway. cAMP is compartmentalized by PDEs most notably the PDE3B isoform as shown (). PKA anchoring proteins (AKAPs) influence the specificity of cAMP response by anchoring the PKA to specific intracellular sites (). Shown here also is the Ca2+/calmodulin binding protein IQGAP1 which co-immunoprecipitates with PKA and AKAP79 (). cAMP levels are increased as a consequence of ATP activation of AC consequent upon glucose metabolism. Binding of cAMP to the regulatory units of PKA results in release of the catalytic units from PKA and its activation. Sustained oscillatory increases in cAMP by GLP-1R activation lead to translocation of PKA to the nucleus (; ) where it regulates PDX-1 () and CREB activation and subsequently insulin transcription (; ; ). Downstream targets of PKA and Epac in acute insulin secretion, include the KATP and Kv channels, the insulin secretory vesicles and the IP3 Ca2+ channels on the endoplasmic reticulum (ER). P38 MAPK, although activated by GLP-1R agonists (; ) is not included as the exact mechanism of activation has not been described. Activation of the MEK/ERK pathway is coordinated through both the Epac moieties and the Ca2+/calmodulin kinases (; ). The effect of PKA on CREB mediated induction of the IRS2 gene is shown, this is a prolonged effect of GLP-1R activation (). Acutely PI3 kinase is also stimulated by transactivation of the EGF receptor by cSrc-activated betacellulin (BTC; ). Downstream of PI3 kinase are PKB and PKCζ both of which are implicated in β cell proliferation and PKB in prevention of β cell death (; ). FoxO1 is regulated by phosphorylation by PKB which results in its exclusion from the nucleus thus permitting the nuclear translocation of PDX-1 (). Finally enhanced ATP production due to increased mobilization of Ca2+ which in turn upregulate mitochondrial dehydrogenases leads to upregulation of mTOR activity and its downstream effector S6K1 (). mTOR is implicated in increased β cell mitosis and may also be activated by PKB. GLP-1R activation also leads to stabilization of the insulin transcript by stimulating nucleocytoplasmic translocation of polypyrimidine tract binding protein (PTB) which binds to the U-rich polypyrimidine tract of insulin and insulin secretory vesicle mRNA transcripts thereby stabilizing them (). Mechanisms that have not been clearly demonstrated are shown by broken arrows.
Paper: Mechanisms of Action of GLP-1 in the Pancreas. Máire E. Doyle, et al. Pharmacol Ther. ;113(3):546-593. PMC1934514, Fig 2
Pathway figure: Mechanisms of Action of GLP-1 in the Pancreas
